Dimethyl Sulfoxide
Rattus norvegicus, Comparative Toxicogenomics Database, MeSH D004121

Dimethyl Sulfoxide results in increased expression of mRNA:
- Aldh1a1, Aqp1, Atf3, Atp1a2, Atp1b1, Atp1b3, Btg2, Cadm1, Cdh1, Cebpb, Col11a1, Col4a1, Col4a5, Col5a1, Cp, Cpm, Ddit3, Dnajb5, Dnajb9, Dusp1, Efemp1, Egr1, Emp1, Flnc, Fos, Gadd45g, Gja1, Gstm2, Gstt3, Hif1a, Hmox1, Hspa1a, Ier2, Jun, Klf2, Klf4, Lama1, Lamb2, Mxra8, Myo1g, Nqo1, Plod2, Pxdn, Slc24a2, Slc24a4, Sod3, Srxn1, Tf, Tnfrsf12a, Tpm3, Tra2b, Trib3 (PMID 22193206)
- Fgg, Hp, Orm1, Pzp2 (PMID 14757319)
- Gjb1, Gjb2 (PMID 8631141)
- A2m (PMID 12883083)
- Ednrb (PMID 20561571)

Dimethyl Sulfoxide results in increased expression of protein:
- Fgg, Hp, Orm1, Pzp2 (PMID 14757319)
- Mmp2, Mmp9, Ptgs2 (PMID 26497626)
- Bax (PMID 36305173)
- Cyp2e1 (PMID 3113478)
- Ednrb (PMID 20561571)

Dimethyl Sulfoxide results in decreased expression of protein:
- Bcl2, Casp3 (PMID 36305173)
- Hmox1, Nfe2l2 (PMID 26497626)
- Alb (PMID 14757319)

Dimethyl Sulfoxide results in decreased expression of mRNA:
- Ccl2, Faslg (PMID 10925121)
- Alb (PMID 14757319)
- Hprt1 (PMID 12883083)

Dimethyl Sulfoxide results in increased activity of promoter:
- Apoa1 (PMID 16423621)

Dimethyl Sulfoxide results in decreased activity of protein:
- Map3k5 (PMID 12370186)

Dimethyl Sulfoxide results in increased expression of protein modified form:
- Nfe2l2 (PMID 36305173)

Interactions in context:
- Dimethyl Sulfoxide inhibits the reaction [Thioacetamide results in increased expression of ACTA2 protein] (PMID 11682029)
- [lipopolysaccharide, E coli O55-B5 co-treated with Dimethyl Sulfoxide] results in decreased expression of BCL2 protein (PMID 37365769)
- Dimethyl Sulfoxide results in decreased cleavage of and results in decreased activity of CASP3 protein (PMID 12370186)
- [lipopolysaccharide, E coli O55-B5 co-treated with Dimethyl Sulfoxide co-treated with 3-(5-(2,3-dichlorophenyl)-1H-tetrazol-1-yl)methylpyridine] results in increased expression of CASP3 protein (PMID 37365769)
- [lipopolysaccharide, E coli O55-B5 co-treated with Dimethyl Sulfoxide] results in increased expression of CASP3 protein (PMID 37365769)
- Dimethyl Sulfoxide inhibits the reaction [sodium arsenite results in increased expression of CCL2 mRNA] (PMID 15689417)
- Dimethyl Sulfoxide inhibits the reaction [Thioacetamide results in increased expression of COL1A1 protein] (PMID 11682029)
- Dimethyl Sulfoxide inhibits the reaction [adrenocorticotropin zinc results in decreased expression of CYP11B2 mRNA] (PMID 10822027)
- Dimethyl Sulfoxide promotes the reaction [adrenocorticotropin zinc results in decreased activity of CYP11B2 protein] (PMID 10822027)
- Dimethyl Sulfoxide inhibits the reaction [CYP2A2 protein results in increased metabolism of 7-benzyloxyquinoline] (PMID 19858067)
- Dimethyl Sulfoxide inhibits the reaction [CYP2B1 protein results in increased metabolism of 7-benzyloxy-4-trifluoromethylcoumarin] (PMID 19858067)
- Dimethyl Sulfoxide inhibits the reaction [CYP2C11 protein results in increased metabolism of 7-methoxy-4-trifluoromethylcoumarin] (PMID 19858067)
- Dimethyl Sulfoxide inhibits the reaction [CYP2C6 protein results in increased metabolism of 7-methoxy-4-trifluoromethylcoumarin] (PMID 19858067)
- Dimethyl Sulfoxide inhibits the reaction [CYP2D2 protein results in increased metabolism of 3-(2-(N,N-diethyl-N-methylammonium)ethyl)-7-methoxy-4-methylcoumarin] (PMID 19858067)
- Dimethyl Sulfoxide binds to and results in increased expression of CYP2E1 protein (PMID 3337723)
- Dimethyl Sulfoxide inhibits the reaction [CYP2E1 protein results in increased metabolism of 7-methoxy-4-trifluoromethylcoumarin] (PMID 19858067)
- Dimethyl Sulfoxide inhibits the reaction [CYP2E1 protein results in increased metabolism of methylformamide] (PMID 1538706)
- Dimethyl Sulfoxide inhibits the reaction [CYP3A2 protein results in increased metabolism of 7-benzyloxyquinoline] (PMID 19858067)
- Dimethyl Sulfoxide inhibits the reaction [CYP3A23-3A1 protein results in increased metabolism of 7-benzyloxyquinoline] (PMID 19858067)
- [Dimethyl Sulfoxide co-treated with Cycloheximide] results in decreased expression of EDNRA mRNA (PMID 20561571)
- [Dimethyl Sulfoxide co-treated with Cycloheximide] results in decreased expression of EDNRA protein (PMID 20561571)
- [Dimethyl Sulfoxide co-treated with Dactinomycin] results in decreased expression of EDNRA mRNA (PMID 20561571)
- [Dimethyl Sulfoxide co-treated with Dactinomycin] results in decreased expression of EDNRA protein (PMID 20561571)
- 2-(2-amino-3-methoxyphenyl)-4H-1-benzopyran-4-one inhibits the reaction [Dimethyl Sulfoxide results in increased expression of EDNRB mRNA] (PMID 20561571)
- 2-(2-amino-3-methoxyphenyl)-4H-1-benzopyran-4-one inhibits the reaction [Dimethyl Sulfoxide results in increased expression of EDNRB protein] (PMID 20561571)
- 2-(2-amino-3-methoxyphenyl)-4H-1-benzopyran-4-one inhibits the reaction [Particulate Matter promotes the reaction [Dimethyl Sulfoxide results in increased expression of EDNRB mRNA]] (PMID 20561571)
- 2-(2-amino-3-methoxyphenyl)-4H-1-benzopyran-4-one inhibits the reaction [Particulate Matter promotes the reaction [Dimethyl Sulfoxide results in increased expression of EDNRB protein]] (PMID 20561571)
- Cycloheximide inhibits the reaction [Dimethyl Sulfoxide results in increased expression of EDNRB mRNA] (PMID 20561571)
- Cycloheximide inhibits the reaction [Dimethyl Sulfoxide results in increased expression of EDNRB protein] (PMID 20561571)
- Dactinomycin inhibits the reaction [Dimethyl Sulfoxide results in increased expression of EDNRB mRNA] (PMID 20561571)
- Dactinomycin inhibits the reaction [Dimethyl Sulfoxide results in increased expression of EDNRB protein] (PMID 20561571)
- pyrazolanthrone inhibits the reaction [Dimethyl Sulfoxide results in increased expression of EDNRB mRNA] (PMID 20561571)
- pyrazolanthrone inhibits the reaction [Dimethyl Sulfoxide results in increased expression of EDNRB protein] (PMID 20561571)
- wedelolactone inhibits the reaction [Dimethyl Sulfoxide results in increased expression of EDNRB mRNA] (PMID 20561571)
- wedelolactone inhibits the reaction [Dimethyl Sulfoxide results in increased expression of EDNRB protein] (PMID 20561571)
- [lipopolysaccharide, E coli O55-B5 co-treated with Dimethyl Sulfoxide] results in increased expression of GPT protein (PMID 37365769)
- Dimethyl Sulfoxide inhibits the reaction [Thioacetamide results in decreased expression of GSTA1 protein] (PMID 12370186)
- Dimethyl Sulfoxide inhibits the reaction [Thioacetamide results in decreased expression of GSTM1 protein] (PMID 12370186)
- [Dimethyl Sulfoxide co-treated with Resveratrol] inhibits the reaction [Lipopolysaccharides results in decreased expression of HMOX1 protein] (PMID 26497626)
- Dimethyl Sulfoxide inhibits the reaction [sodium arsenite results in increased expression of HMOX1 mRNA] (PMID 15689417)
- [lipopolysaccharide, E coli O55-B5 co-treated with Dimethyl Sulfoxide] results in increased expression of IL1B protein (PMID 37365769)
- Dimethyl Sulfoxide inhibits the reaction [sodium arsenite results in increased expression of IL6 mRNA] (PMID 15689417)
- [lipopolysaccharide, E coli O55-B5 co-treated with Dimethyl Sulfoxide] results in increased expression of IL6 protein (PMID 37365769)
- Dimethyl Sulfoxide inhibits the reaction [Thioacetamide results in increased activity of MAP3K5 protein] (PMID 12370186)
- [Dimethyl Sulfoxide co-treated with Resveratrol] inhibits the reaction [Lipopolysaccharides results in increased expression of MMP2 protein] (PMID 26497626)
- [Dimethyl Sulfoxide co-treated with Resveratrol] inhibits the reaction [Lipopolysaccharides results in increased expression of MMP9 protein] (PMID 26497626)
- Dimethyl Sulfoxide inhibits the reaction [Ethanol results in increased activity of MMP9 protein] (PMID 17603938)
- [Dimethyl Sulfoxide co-treated with Resveratrol] inhibits the reaction [Lipopolysaccharides results in decreased expression of NFE2L2 protein] (PMID 26497626)
- [lipopolysaccharide, E coli O55-B5 co-treated with Dimethyl Sulfoxide] results in increased expression of P2RX7 protein (PMID 37365769)
- [Dimethyl Sulfoxide co-treated with Resveratrol] inhibits the reaction [Lipopolysaccharides results in increased expression of PTGS2 protein] (PMID 26497626)
- [lipopolysaccharide, E coli O55-B5 co-treated with Dimethyl Sulfoxide] results in increased expression of RELA protein (PMID 37365769)
- Dimethyl Sulfoxide inhibits the reaction [Thioacetamide results in increased expression of TIMP2 protein] (PMID 11682029)
- Dimethyl Sulfoxide inhibits the reaction [Asbestos, Crocidolite results in increased secretion of TNF protein] (PMID 7539275)
- Dimethyl Sulfoxide inhibits the reaction [ferrous sulfate promotes the reaction [Hydrogen Peroxide results in increased secretion of TNF protein]] (PMID 7539275)
- [lipopolysaccharide, E coli O55-B5 co-treated with Dimethyl Sulfoxide] results in increased expression of TNF protein (PMID 37365769)

Effects on cell and tissue processes:
- Dimethyl Sulfoxide results in increased acute-phase response, in Liver (PMID 14757319)
- Dimethyl Sulfoxide results in increased acute-phase response, in Serum (PMID 14757319)
- Dimethyl Sulfoxide inhibits the reaction [cupric chloride results in decreased cardiac muscle contraction], in Heart Ventricles, Papillary Muscles (PMID 29772264)
- [lipopolysaccharide, E coli O55-B5 co-treated with Dimethyl Sulfoxide] results in increased detection of oxidative stress, in Liver (PMID 37365769)
- [[lipopolysaccharide, E coli O55-B5 co-treated with Dimethyl Sulfoxide] results in increased detection of oxidative stress] which results in decreased abundance of Glutathione, in Liver (PMID 37365769)
- [[lipopolysaccharide, E coli O55-B5 co-treated with Dimethyl Sulfoxide] results in increased detection of oxidative stress] which results in increased abundance of Malondialdehyde, in Liver (PMID 37365769)
- [Dimethyl Sulfoxide co-treated with Resveratrol] inhibits the reaction [Lipopolysaccharides results in increased osteoclast differentiation], in Gingiva (PMID 26497626)
- Dimethyl Sulfoxide results in increased osteoclast differentiation, in Gingiva (PMID 26497626)
- Dimethyl Sulfoxide results in increased positive regulation of apoptotic process, in PC12 Cells (PMID 36305173)
- Dimethyl Sulfoxide results in increased positive regulation of corticosterone secretion, in Serum (PMID 14757319)
- Dimethyl Sulfoxide inhibits the reaction [Ascorbic Acid promotes the reaction [Iron results in increased positive regulation of DNA catabolic process]], in Liver, Cell Nucleus (PMID 1764212)
- Dimethyl Sulfoxide inhibits the reaction [Bleomycin promotes the reaction [Iron results in increased positive regulation of DNA catabolic process]], in Liver, Cell Nucleus (PMID 1764212)
- Dimethyl Sulfoxide results in increased positive regulation of neuron death, in CA1 Region, Hippocampal (PMID 36305173)
- Dimethyl Sulfoxide results in decreased superoxide dismutase activity, in Liver (PMID 37365769)
- [lipopolysaccharide, E coli O55-B5 co-treated with Dimethyl Sulfoxide] results in decreased superoxide dismutase activity, in Liver (PMID 37365769)
- Dimethyl Sulfoxide affects the reaction [Iron-Dextran Complex affects the reaction [15-Hydroxy-11 alpha,9 alpha-(epoxymethano)prosta-5,13-dienoic Acid results in increased vasoconstriction]], in Pulmonary Artery (PMID 29990562)
